Organism: Streptomyces antibioticus

Member: dTDP-glucose 4,6-dehydratase, gene oleE, UniProt Q9RR28, EC 4.2.1.46
  dTDP-alpha-D-glucose = dTDP-4-dehydro-6-deoxy-alpha-D-glucose + H2O [RHEA:17221]
  Cofactors: NAD(+)
  Function: Involved in the biosynthesis of the two 2,6-deoxysugars, dTDP-L-oleandrose and dTDP-D-desosamine, attached to the macrolactone ring oleandolide to produce the aglycone antibiotic oleandomycin (PubMed:10770761). Catalyzes the dehydration of dTDP-D-glucose to form dTDP-6-deoxy-D-xylo-4-hexulose via a three-step process involving oxidation, dehydration and reduction (By similarity).
  Evidence for the pathway: curator inference (PMID:10770761)
Member: Probable dTDP-4-oxo-2,6-dideoxy-D-glucose 3,5-epimerase, gene oleL, UniProt Q9RR30, EC 5.1.3.-
  Function: Involved in the biosynthesis of one of the two 2,6-deoxysugars, dTDP-L-oleandrose, attached to the macrolactone ring oleandolide to produce the aglycone antibiotic oleandomycin (PubMed:10770761). Probably catalyzes the conversion of dTDP-4-keto-2,6-dideoxy-alpha-D-glucose to dTDP-4-keto-2,6-dideoxy-beta-L-galactose.
  Evidence for the pathway: curator inference (PMID:10770761)
Member: Glucose-1-phosphate thymidylyltransferase, gene oleS, UniProt Q9RR29, EC 2.7.7.24
  dTTP + alpha-D-glucose 1-phosphate + H(+) = dTDP-alpha-D-glucose + diphosphate [RHEA:15225]
  Cofactors: Mg(2+)
  Function: Involved in the biosynthesis of the two 2,6-deoxysugars, dTDP-L-oleandrose and dTDP-D-desosamine, attached to the macrolactone ring oleandolide to produce the aglycone antibiotic oleandomycin (PubMed:10770761). Catalyzes the formation of dTDP-glucose from deoxythymidine triphosphate (dTTP) and glucose 1-phosphate (By similarity).
  Evidence for the pathway: curator inference (PMID:10770761)
Member: Probable dTDP-4,6-dihydroxy-2-methyloxan-3-one 4-ketoreductase, gene oleU, UniProt Q9RR27, EC 1.1.1.-
  Cofactors: Mg(2+)
  Function: Involved in the biosynthesis of one of the two 2,6-deoxysugars, dTDP-L-oleandrose, attached to the macrolactone ring oleandolide to produce the aglycone antibiotic oleandomycin (PubMed:10770761). Probably catalyzes the reduction of dTDP-4-keto-2,6-dideoxy-beta-L-galactose to yield dTDP-L-olivose.
  Evidence for the pathway: curator inference (PMID:10770761)
Member: dTDP-4-dehydro-6-deoxy-alpha-D-glucopyranose 2,3-dehydratase, gene oleV, UniProt Q9RR31, EC 4.2.1.159
  dTDP-4-dehydro-6-deoxy-alpha-D-glucose = dTDP-3,4-didehydro-2,6-dideoxy-alpha-D-glucose + H2O [RHEA:47972]
  Function: Involved in the biosynthesis of one of the two 2,6-deoxysugars, dTDP-L-oleandrose, attached to the macrolactone ring oleandolide to produce the aglycone antibiotic oleandomycin (PubMed:10770761, Ref.2). Catalyzes the removal of the hydroxyl group at position C-2 of the hexose ring of dTDP-4-dehydro-6-deoxy-alpha-D-glucopyranose, and the oxidation of the hydroxyl group at position C-3 to form a carbonyl functionality (Ref.2). The product of the reaction, dTDP-2,6-dideoxy-D-glycero-hex-2-enos-4-ulose, is a highly unstable diketosugar, which spontaneously forms dTDP-3,4-didehydro-2,6-dideoxy-alpha-D-glucose (Ref.2).
  Evidence for the pathway: curator inference (PMID:10770761)
Member: dTDP-3,4-didehydro-2,6-dideoxy-alpha-D-glucose 3-reductase, gene oleW, UniProt Q9RR32, EC 1.1.1.384
  dTDP-4-dehydro-2,6-dideoxy-alpha-D-glucose + NADP(+) = dTDP-3,4-didehydro-2,6-dideoxy-alpha-D-glucose + NADPH + H(+) [RHEA:44624]
  Function: Involved in the biosynthesis of one of the two 2,6-deoxysugars, dTDP-L-oleandrose, attached to the macrolactone ring oleandolide to produce the aglycone antibiotic oleandomycin (PubMed:10770761, Ref.1). Catalyzes the reduction of the C-3 keto moiety of dTDP-3,4-diketo-2,6-dideoxy-alpha-D-glucose to yield dTDP-4-keto-2,6-dideoxy-alpha-D-glucose (Ref.1). NADPH is the better reductant, however NADH can also be used (Ref.1).
  Evidence for the pathway: curator inference (PMID:10770761)
Member: L-olivosyl-oleandolide 3-O-methyltransferase, gene oleY, UniProt O87833, EC 2.1.1.239
  L-olivosyl-oleandolide + S-adenosyl-L-methionine = L-oleandrosyl-oleandolide + S-adenosyl-L-homocysteine + H(+) [RHEA:31623] PMID:11514520
  Cofactors: Mg(2+)
  Function: 3-O-methyltransferase involved in the synthesis of L-oleandrose, a sugar attached to oleandomycin, a macrolide antibiotic. Acts on monoglycosylated macrolactones and mediates the conversion of L-olivosyl-erythronolide B into its 3-O-methylated derivative, L-oleandrosyl-erythronolide B. Also able to methylate other monoglycosylated derivatives, such as L-rhamnosyl- and L-mycarosyl-erythronolide B.
  Evidence for the pathway: experimental (PMID:9749673)

Pathway: Antibiotic biosynthesis in Streptomyces antibioticus.
